Curated chemical-gene interactions, Comparative Toxicogenomics Database
Organism: Homo sapiens

Effects on cell and tissue processes:
- the compound affects cell death, in Neurons, Cell Line, Tumor (PMID 9751188)
- the compound inhibits the reaction [Oxygen deficiency results in increased cell death], in Neurons, Cell Line, Tumor (PMID 11809906)
- the compound inhibits the reaction [methylmercuric chloride affects cellular calcium ion homeostasis], in Stem Cells, Motor Neurons, Cells, Cultured (PMID 32991939)

Compound: 6-Cyano-7-nitroquinoxaline-2,3-dione (MeSH D018750)
